MNXR204343: reaction in the MetaNetX namespace

Reaction: (3S)-3-hydroxydodecanoyl-CoA (MNXM1104711) + (S)-carnitine (MNXM1105736) = 3-hydroxydodecanoylcarnitine (MNXM150910) + CoA (MNXM727276)
Mass and charge balanced.
Compounds:
- (3S)-3-hydroxydodecanoyl-CoA (MNXM1104711; chebi:62558), C33H54N7O18P3S, charge -4, SMILES CCCCCCCCC[C@H](O)CC(=O)SCCNC(=O)CCNC(=O)[C@H](O)C(C)(C)COP(=O)([O-])OP(=O)([O-])OC[C@H]1O[C@@H](N2C=NC3=C2N=CN=C3N)[C@H](O)[C@@H]1OP(=O)([O-])[O-]
- (S)-carnitine (MNXM1105736; chebi:11060), C7H15NO3, charge 0, SMILES C[N+](C)(C)C[C@@H](O)CC(=O)[O-]
- 3-hydroxydodecanoylcarnitine (MNXM150910; chebi:73056), C19H37NO5, charge 0, SMILES CCCCCCCCCC(O)CC(=O)OC(CC(=O)[O-])C[N+](C)(C)C
- CoA (MNXM727276; chebi:57287), C21H32N7O16P3S, charge -4, SMILES CC(C)(COP(=O)([O-])OP(=O)([O-])OC[C@H]1O[C@@H](N2C=NC3=C2N=CN=C3N)[C@H](O)[C@@H]1OP(=O)([O-])[O-])[C@@H](O)C(=O)NCCC(=O)NCCS

The same reaction in each source database:
- VMH C12OHc: L-Carnitine + (S)-3-Hydroxydodecanoyl-CoA => Coenzyme A + 3-hydroxydodecanoylcarnitine
